Pathway figure: A model for JH and ILP regulation of Vg synthesis
Paper: Juvenile Hormone Regulates Vitellogenin Gene Expression through Insulin-like Peptide Signaling Pathway in the Red Flour Beetle, Tribolium castaneum. Zhentao Sheng, et al. J Biol Chem. 2011 Dec 9;286(49):41924-41936. PMC3234905, F7

Caption: A model for JH and ILP regulation of Vg synthesis. After adult emergence, JH III titers increase and induce expression of genes coding for ILP2 and ILP3 in the fat body and the brain. The ILPs then work through the insulin-like peptide signaling pathway to phosphorylate FOXO, resulting in expression of Vg genes. Feeding increases amino acid concentration and turn on production of ILP3 through most likely the TOR pathway. The ILP3 then induces expression of Vg genes through insulin-like peptide signaling pathway and FOXO. Thus, both JH and feeding function through the insulin-like peptide signaling pathway and regulate expression of genes coding for Vg. JHRE, JH response element; CA, corpora allata; FHRE, Forkhead response element; SRC, steroid receptor co-activator; TORC1, target of rapamycin complex 1; IPC, insulin-like peptide producing cell.
